# PRKAG3
Organism: Homo sapiens
Modification: phosphorylation
Protein name: 5'-AMP-activated protein kinase subunit gamma-3

Substrates and sites (the sources may list a subunit or partner of the modifying enzyme):
- ACACA: Ser80 [HPRD, KEA, PhosphoSite, SIGNOR; PMID 18212344, 18669648, 18707149, 18767875, 19651622, 20068231, 20166139, 2900138, 7907095, 11052978, 12015362, 29899443]
- ACSS2: Ser659 [SIGNOR; PMID 28820290]
- ALDH2: Thr356 [SIGNOR; PMID 30375985]
- AMOTL1: Ser793 [PhosphoSite, SIGNOR; PMID 25373897]
- ARMC10: Ser45 [PhosphoSite, SIGNOR; PMID 30631047]
- ATG9A: Ser761 [PhosphoSite, SIGNOR; PMID 25266655]
- BAIAP2: Ser366 [SIGNOR; PMID 19933840, 22137581]
- CCNY: Ser326 [SIGNOR; PMID 32723157]
- CDC27: Ser379 [SIGNOR; PMID 22137581]
- CFTR: Ser737 [HPRD, PhosphoSite, SIGNOR, phosphoELM; PMID 19095655]; Ser768 [SIGNOR; PMID 19095655]
- CHKA: Ser279 [SIGNOR; PMID 34929314]
- CRTC2: Ser170 [SIGNOR; PMID 21892142]; Ser171 [SIGNOR; PMID 20577053]
- CRY1: Ser71 [SIGNOR; PMID 19833968, 21892142]; Ser280 [SIGNOR; PMID 19833968]
- CSNK1E: Ser389 [HPRD, KEA, PhosphoSite, SIGNOR, phosphoELM; PMID 17525164]
- CTBP1: Ser158 [SIGNOR; PMID 23291169]
- CTH: Ser346 [SIGNOR; PMID 37922764]; Thr355 [SIGNOR; PMID 37922764]
- DNMT1: Ser714 [SIGNOR; PMID 28143904]
- EEF2K: Ser398 [SIGNOR; PMID 22669845]
- EPM2A: Ser25 [PhosphoSite, SIGNOR; PMID 21728993]
- FH: Ser75 [PhosphoSite, SIGNOR, Sparser; PMID 28628081, 29930302]
- FOXO3: Thr179 [PhosphoSite, SIGNOR; PMID 17711846]; Ser399 [SIGNOR; PMID 17711846]; Ser413 [PhosphoSite, SIGNOR; PMID 17711846, 22848740]; Ser555 [PhosphoSite, SIGNOR; PMID 17711846]; Ser588 [SIGNOR; PMID 17711846]; Ser626 [PhosphoSite, SIGNOR; PMID 17711846]
- GAPDH: Ser122 [SIGNOR; PMID 26626483]
- GBF1: Thr1337 [HPRD, PhosphoSite, SIGNOR, Sparser; PMID 18063581, 24728583]
- GLI1: Ser102 [PhosphoSite, SIGNOR; PMID 26190112]; Ser408 [PhosphoSite, SIGNOR; PMID 26190112, 26843621]; Thr1074 [PhosphoSite, SIGNOR; PMID 26190112]
- GYS1: Ser8 [SIGNOR; PMID 22233421]
- GYS2: Ser8 [SIGNOR; PMID 22233421]
- HAT1: Ser190 [PhosphoSite, SIGNOR; PMID 28143904]
- HDAC5: Ser259 [SIGNOR; PMID 21892142]; Ser498 [SIGNOR; PMID 21892142]
- HDAC7: Ser155 [SIGNOR; PMID 21892142]; Ser358 [SIGNOR; PMID 21892142]
- HIPK2: Thr119 [SIGNOR; PMID 23871434]; Ser121 [PhosphoSite, SIGNOR; PMID 23871434]; Thr1116 [SIGNOR; PMID 23871434]
- HNF4A: Ser303 [SIGNOR; PMID 12740371]
- KCNA5: Ser559 [SIGNOR; PMID 30279167]; Ser592 [PhosphoSite, SIGNOR; PMID 30279167]
- KLC2: Ser582 [HPRD, PhosphoSite, SIGNOR, phosphoELM; PMID 21725060]
- KPNA2: Ser105 [SIGNOR; PMID 15342649]
- LIPE: Ser855 [SIGNOR; PMID 9636039]
- MAPT: Ser214 [SIGNOR; PMID 21204788]; Thr231 [PhosphoSite, SIGNOR; PMID 21204788]; Ser262 [PhosphoSite, SIGNOR; PMID 21204788]; Ser352 [SIGNOR; PMID 21204788]; Ser396 [PhosphoSite, SIGNOR; PMID 21204788]; Ser420 [SIGNOR; PMID 21204788]
- MCU: Ser57 [SIGNOR; PMID 30858581]
- MFF: Ser155 [SIGNOR; PMID 26816379]; Ser172 [PhosphoSite, SIGNOR, Sparser; PMID 26816379, 32714603]
- MTOR: Ser1261 [SIGNOR; PMID 31186373]
- NEDD4L: Ser795 [PhosphoSite, SIGNOR; PMID 21501591]
- NOS3: Thr495 [SIGNOR; PMID 24379783]; Ser1177 [HPRD, KEA, PhosphoSite, REACH, SIGNOR, phosphoELM; PMID 10376603, 11696579, 12446767, 12791703, 16043647, 16126727, 11729179, 18303014, 21597006]
- NR2C2: Ser351 [SIGNOR; PMID 21478464]
- PAK2: Ser20 [SIGNOR; PMID 22137581]
- PAQR3: Thr32 [PhosphoSite, SIGNOR; PMID 26834238]
- PDHA1: Ser295 [PhosphoSite, SIGNOR; PMID 33022274]; Ser314 [PhosphoSite, SIGNOR; PMID 33022274]
- PFKFB2: Ser466 [HPRD, KEA, PhosphoSite, SIGNOR, phosphoELM; PMID 12853467, 17924679, 18669648, 18767875, 19413330, 19651622, 20068231, 1322130, 11069105, 20640476]
- PFKFB3: Ser461 [HPRD, KEA, PhosphoSite, SIGNOR, phosphoELM; PMID 12065600, 9836440]
- PIKFYVE: Ser307 [SIGNOR; PMID 23905686]
- PLD1: Ser505 [PhosphoSite, SIGNOR; PMID 20231899]
- PPARGC1A: Thr178 [SIGNOR; PMID 17609368, 20640476]; Ser539 [SIGNOR; PMID 17609368, 20640476]
- PPP1R12C: Ser452 [HPRD, PhosphoSite, SIGNOR; PMID 22137581]
- PPP1R3C: Ser33 [PhosphoSite, SIGNOR; PMID 19171932]
- PRPS1: Ser180 [PhosphoSite, SIGNOR; PMID 29074724]
- PRPS2: Ser180 [SIGNOR; PMID 29074724]
- RAF1: Ser259 [KEA, PhosphoSite, SIGNOR; PMID 10576742, 11971957, 11997508, 12801936]; Ser621 [HPRD, KEA, PhosphoSite, SIGNOR, phosphoELM; PMID 11971957, 19007248, 19651622, 20068231, 20166139, 9091312, 9710607]
- RB1: Ser811 [SIGNOR; PMID 19217427]
- RBBP7: Ser314 [SIGNOR; PMID 28143904]
- RPTOR: Ser722 [PhosphoSite, SIGNOR; PMID 18439900]
- RRN3: Ser635 [PhosphoSite, SIGNOR; PMID 19815529]
- SCN5A: Thr101 [PhosphoSite, SIGNOR; PMID 30759345, 33410863]
- SIRT7: Thr153 [PhosphoSite, SIGNOR; PMID 27511885]
- SLC12A1: Ser122 [SIGNOR; PMID 17341212]
- SLC12A2: Ser77 [PhosphoSite, SIGNOR; PMID 24702155]
- SLC9A3: Ser555 [SIGNOR; PMID 38047302]; Ser563 [SIGNOR; PMID 38047302]
- SREBF1: Ser396 [SIGNOR, Sparser; PMID 21459323, 23825667]
- TBC1D1: Ser237 [PhosphoSite, SIGNOR, Sparser; PMID 17995453, 27826658]
- TP53: Ser15 [REACH, RLIMS-P, SIGNOR; PMID 15866171, 23476055, 23589839]
- TSC2: Ser1387 [PhosphoSite, REACH, SIGNOR; PMID 16959574, 30250195]
- TXNIP: Ser308 [PhosphoSite, SIGNOR; PMID 23453806]
- ULK1: Ser317 [SIGNOR, Sparser; PMID 19584320, 21205641, 27325266, 28295473]; Ser556 [PhosphoSite, RLIMS-P, SIGNOR, Sparser; PMID 19584320, 21205641, 25980607, 32168879]; Ser638 [HPRD, PhosphoSite, SIGNOR, phosphoELM; PMID 19584320, 21205641]
- VASP: Thr278 [HPRD, PhosphoSite, SIGNOR, Sparser, phosphoELM; PMID 17082196, 20191567]; Ser322 [SIGNOR; PMID 21945940]
- YAP1: Ser94 [PhosphoSite, SIGNOR, Sparser; PMID 29366442, 32271880, 25751140]
- YBX2: Thr115 [SIGNOR; PMID 37860762]
- ZNF692: Ser470 [SIGNOR; PMID 17097062]